EC 3.4.14.5: dipeptidyl-peptidase IV (BRENDA) (part 5 of 33)
Reaction: release of an N-terminal dipeptide, Xaa-Yaa-/-Zaa-, from a polypeptide, preferentially when Yaa is Pro, provided Zaa is neither Pro nor hydroxyproline
Inhibitors (-) in Homo sapiens: vildagliptin [Brandt 2006, Campbell 2007a, Ahren 2007a, Ahren 2007b, He 2007b, Rosenstock 2007, Mest 2006, Sebokova 2007, Peters 2007, Vella 2007, McKennon 2007, McIntosh 2008, Barnett 2006, Hinnen 2006, Sunkara 2007, He 2007d, He 2008, Yamazaki 2006, Triplitt 2006, Langley 2007, Matsuyama-Yokono 2008, Gallwitz 2008, Thomas 2008, Nordhoff 2009b, Boehringer 2010]; 6-{2-[2-(5-cyano-4,5-dihydropyrazol-1-yl)-2-oxoethylamino]ethylamino}nicotinonitrile (i.e. KR-62436, IC50: 0.00014 mM, selective competitive inhibitor, good lead compound for further development as a new anti-diabetic agent, almost completely inhibits DPP-IV mediated degradation of glucagon-like peptide-1) [Kim 2005]; L-isoleucinepyrrolidine (IC50: 0.022 mM) [Balzarini 2004]; (2R,5S)-5-([(2S)-2-cyanopyrrolidin-1-yl]carbonyl)-N-phenylpyrrolidine-2-carboxamide [Pei 2006]; (2R,5S)-N-(4-bromophenyl)-5-([(2S)-2-cyanopyrrolidin-1-yl]carbonyl)pyrrolidine-2-carboxamide [Pei 2006]; (2S)-1-(((2S,5R)-5-[(1,3-benzodioxol-4-yloxy)methyl]pyrrolidin-2-yl)carbonyl)pyrrolidine-2-carbonitrile [Pei 2006]; (2S)-1-(((2S,5R)-5-[(1-naphthyloxy)methyl]pyrrolidin-2-yl)carbonyl)pyrrolidine-2-carbonitrile [Pei 2006]; (2S)-1-(((2S,5R)-5-[(2,4-dichlorophenoxy)methyl]pyrrolidin-2-yl)carbonyl)pyrrolidine-2-carbonitrile [Pei 2006]; (2S)-1-(((2S,5R)-5-[(2,6-dichlorophenoxy)methyl]pyrrolidin-2-yl)carbonyl)pyrrolidine-2-carbonitrile [Pei 2006]; (2S)-1-(((2S,5R)-5-[(2-chloro-4-cyanophenoxy)methyl]pyrrolidin-2-yl)carbonyl)pyrrolidine-2-carbonitrile [Pei 2006]; (2S)-1-(((2S,5R)-5-[(2-chlorophenoxy)methyl]pyrrolidin-2-yl)carbonyl)pyrrolidine-2-carbonitrile [Pei 2006]; (2S)-1-(((2S,5R)-5-[(2-methylphenoxy)methyl]pyrrolidin-2-yl)carbonyl)pyrrolidine-2-carbonitrile [Pei 2006]; (2S)-1-(((2S,5R)-5-[(4-bromophenoxy)methyl]pyrrolidin-2-yl)carbonyl)pyrrolidine-2-carbonitrile [Pei 2006]; (2S)-1-(((2S,5R)-5-[(4-cyanophenoxy)methyl]pyrrolidin-2-yl)carbonyl)pyrrolidine-2-carbonitrile [Pei 2006]; (2S)-1-(((2S,5R)-5-[(4-methoxyphenoxy)methyl]pyrrolidin-2-yl)carbonyl)pyrrolidine-2-carbonitrile [Pei 2006]; (2S)-1-(((2S,5R)-5-[(4-methylphenoxy)methyl]pyrrolidin-2-yl)carbonyl)pyrrolidine-2-carbonitrile [Pei 2006]; (2S)-1-(((2S,5R)-5-[(benzyloxy)methyl]pyrrolidin-2-yl)carbonyl)pyrrolidine-2-carbonitrile [Pei 2006]; (2S)-1-([(2S,5R)-5-(([2-chloro-5-(dihydroxymethyl)pyridin-3-yl]oxy)methyl)pyrrolidin-2-yl]carbonyl)pyrrolidine-2-carbonitrile [Pei 2006]; (2S)-1-([(2S,5R)-5-(([dihydroxy(phenyl)-'4-sulfanyl]amino)methyl)pyrrolidin-2-yl]carbonyl)pyrrolidine-2-carbonitrile [Pei 2006]
Inhibitors (-) in Homo sapiens: (2S)-1-([(2S,5R)-5-(anilinomethyl)pyrrolidin-2-yl]carbonyl)pyrrolidine-2-carbonitrile [Pei 2006]; (2S)-1-([(2S,5R)-5-(morpholin-4-ylmethyl)pyrrolidin-2-yl]carbonyl)pyrrolidine-2-carbonitrile [Pei 2006]; (2S)-1-([(2S,5R)-5-(phenoxymethyl)pyrrolidin-2-yl]carbonyl)pyrrolidine-2-carbonitrile [Pei 2006]; (2S)-1-([(2S,5R)-5-([(2-chloropyridin-3-yl)oxy]methyl)pyrrolidin-2-yl]carbonyl)pyrrolidine-2-carbonitrile [Pei 2006]; (2S)-1-([(2S,5R)-5-([(4-bromophenyl)amino]methyl)pyrrolidin-2-yl]carbonyl)pyrrolidine-2-carbonitrile [Pei 2006]; (2S)-1-([(2S,5R)-5-([(6-bromo-1,3-benzodioxol-5-yl)oxy]methyl)pyrrolidin-2-yl]carbonyl)pyrrolidine-2-carbonitrile [Pei 2006]; (2S)-1-([(2S,5R)-5-([2,4-dichloro-5-(dihydroxyamino)phenoxy]methyl)pyrrolidin-2-yl]carbonyl)pyrrolidine-2-carbonitrile [Pei 2006]; (2S)-1-([(2S,5R)-5-([2-bromo-4-(methylsulfonodithioyl)phenoxy]methyl)pyrrolidin-2-yl]carbonyl)pyrrolidine-2-carbonitrile [Pei 2006]; (2S)-1-([(2S,5R)-5-([2-chloro-4-(methylsulfonodithioyl)phenoxy]methyl)pyrrolidin-2-yl]carbonyl)pyrrolidine-2-carbonitrile [Pei 2006]; (2S)-1-[(2S)-pyrrolidin-2-ylcarbonyl]pyrrolidine-2-carbonitrile [Pei 2006, Kondo 2007a, Kondo 2007b]; 1-([(5S)-5-([(2S)-2-cyanopyrrolidin-1-yl]carbonyl)pyrrolidin-2-yl]methyl)-3-phenylurea [Pei 2006]; 3-bromo-4-([(2R,5S)-5-([(2S)-2-cyanopyrrolidin-1-yl]carbonyl)pyrrolidin-2-yl]methoxy)benzoic acid [Pei 2006]; 3-chloro-4-([(2R,5S)-5-([(2S)-2-cyanopyrrolidin-1-yl]carbonyl)pyrrolidin-2-yl]methoxy)benzoic acid [Pei 2006]; 4-([(2R,5S)-5-([(2S)-2-cyanopyrrolidin-1-yl]carbonyl)pyrrolidin-2-yl]methoxy)-3-methoxybenzoic acid [Pei 2006]; 4-bromo-3-([(2R,5S)-5-([(2S)-2-cyanopyrrolidin-1-yl]carbonyl)pyrrolidin-2-yl]methoxy)benzoic acid [Pei 2006]; 4-chloro-3-([(2R,5S)-5-([(2S)-2-cyanopyrrolidin-1-yl]carbonyl)pyrrolidin-2-yl]methoxy)benzoic acid [Pei 2006]; 5-chloro-2-([(2R,5S)-5-([(2S)-2-cyanopyrrolidin-1-yl]carbonyl)pyrrolidin-2-yl]methoxy)benzoic acid [Pei 2006]; 5-chloro-6-([(2R,5S)-5-([(2S)-2-cyanopyrrolidin-1-yl]carbonyl)pyrrolidin-2-yl]methoxy)nicotinic acid [Pei 2006]; cis-(2S)-1-([(2S)-5-(2-hydroxyethyl)pyrrolidin-2-yl]carbonyl)pyrrolidine-2-carbonitrile [Pei 2006]; cis-(2S)-1-([(2S)-5-ethylpyrrolidin-2-yl]carbonyl)pyrrolidine-2-carbonitrile [Pei 2006]; cis-(2S)-1-([(2S)-5-methylpyrrolidin-2-yl]carbonyl)pyrrolidine-2-carbonitrile [Pei 2006]; cis-(2S)-1-([(2S)-5-phenylpyrrolidin-2-yl]carbonyl)pyrrolidine-2-carbonitrile [Pei 2006]; cis-(2S)-1-([(2S)-5-prop-2-yn-1-ylpyrrolidin-2-yl]carbonyl)pyrrolidine-2-carbonitrile [Pei 2006]
Inhibitors (-) in Homo sapiens: cis-(2S)-1-([(2S)-5-propylpyrrolidin-2-yl]carbonyl)pyrrolidine-2-carbonitrile [Pei 2006]; N-([(2R,5S)-5-([(2S)-2-cyanopyrrolidin-1-yl]carbonyl)pyrrolidin-2-yl]methyl)benzamide [Pei 2006]; trans-(2S)-1-([(2S)-5-(2-hydroxyethyl)pyrrolidin-2-yl]carbonyl)pyrrolidine-2-carbonitrile [Pei 2006]; trans-(2S)-1-([(2S)-5-ethylpyrrolidin-2-yl]carbonyl)pyrrolidine-2-carbonitrile [Pei 2006]; trans-(2S)-1-([(2S)-5-prop-2-yn-1-ylpyrrolidin-2-yl]carbonyl)pyrrolidine-2-carbonitrile [Pei 2006]; MCB3937 [Oefner 2007]; Lys[Z(NO2)]-pyrrolidide (simultaneous application of DP IV and aminopeptidase N inhibitors significantly suppresses DNA synthesis in mitogen- or anti-CD3-stimulated human T cells in vitro when compared to the use of a single DP IV or aminopeptidase N inhibitor. The combined action of DP IV and aminopeptidase N inhibitors markedly increases TGF-beta1 production associated with the observed immunosuppressive effects. In vivo, targeting both DP IV and aminopeptidase N leads to a potent treatment of experimental autoimmune encephalomyelitis an animal model of multiple sclerosis) [Reinhold 2007]; sitagliptin (potent, competitive, reversible inhibitor) [Miller 2006]; NVP DPP728 [Campbell 2007a, McIntosh 2008, Ahren 2008a]; sitagliptin [Campbell 2007a, Ahren 2007a, Gao 2007, McIntyre 2007, Ahren 2007b, Herman 2006a, Rosenstock 2007, Mest 2006, Sebokova 2007, Charbonnel 2006, McKennon 2007, Gallwitz 2007a, Gallwitz 2007b, McIntosh 2008, Barnett 2006, Hinnen 2006, Boyle 2007, Herman 2006b, Krishna 2007, Triplitt 2006, Langley 2007, Matsuyama-Yokono 2008, Pei 2008, Gallwitz 2008, Thomas 2008]; sitagliptin [Nordhoff 2009b, Boehringer 2010, Yu 2010]; (2S)-1-[(4S)-4-(azocan-1-ylcarbonyl)-L-prolyl]pyrrolidine-2-carbonitrile [Kondo 2007a]; (2S)-1-[[(2S,4R)-4-(2-hydroxyethyl)pyrrolidin-2-yl]carbonyl]pyrrolidine-2-carbonitrile [Kondo 2007a]; (2S)-1-[[(2S,4S)-4-(azepan-1-ylcarbonyl)pyrrolidin-2-yl]carbonyl]pyrrolidine-2-carbonitrile [Kondo 2007a]; (2S)-1-[[(2S,4S)-4-(azetidin-1-ylcarbonyl)pyrrolidin-2-yl]carbonyl]pyrrolidine-2-carbonitrile [Kondo 2007a]; (2S)-1-[[(2S,4S)-4-(hydroxymethyl)pyrrolidin-2-yl]carbonyl]pyrrolidine-2-carbonitrile [Kondo 2007a]; (2S)-1-[[(2S,4S)-4-(morpholin-4-ylcarbonyl)pyrrolidin-2-yl]carbonyl]pyrrolidine-2-carbonitrile [Kondo 2007a]; (2S)-1-[[(2S,4S)-4-(piperidin-1-ylcarbonyl)pyrrolidin-2-yl]carbonyl]pyrrolidine-2-carbonitrile [Kondo 2007a]; (2S)-1-[[(2S,4S)-4-(pyrrolidin-1-ylcarbonyl)pyrrolidin-2-yl]carbonyl]pyrrolidine-2-carbonitrile [Kondo 2007a]
Inhibitors (-) in Homo sapiens: (2S)-1-[[(2S,4S)-4-(thiomorpholin-4-ylcarbonyl)pyrrolidin-2-yl]carbonyl]pyrrolidine-2-carbonitrile [Kondo 2007a]; (2S)-1-[[(2S,4S)-4-allylpyrrolidin-2-yl]carbonyl]pyrrolidine-2-carbonitrile [Kondo 2007a, Kondo 2007b]; (2S)-1-[[(2S,4S)-4-propylpyrrolidin-2-yl]carbonyl]pyrrolidine-2-carbonitrile [Kondo 2007a, Kondo 2007b]; (2S)-1-[[(2S,4S,5S)-4-(1,3-dihydro-2H-isoindol-2-ylcarbonyl)-5-methylpyrrolidin-2-yl]carbonyl]pyrrolidine-2-carbonitrile [Kondo 2007a]; (2S)-1-[[(2S,4S,5S)-4-(azetidin-1-ylcarbonyl)-5-methylpyrrolidin-2-yl]carbonyl]pyrrolidine-2-carbonitrile [Kondo 2007a]; (2S)-1-[[(2S,4S,5S)-5-methyl-4-(morpholin-4-ylcarbonyl)pyrrolidin-2-yl]carbonyl]pyrrolidine-2-carbonitrile [Kondo 2007a]; (2S)-1-[[(2S,4S,5S)-5-methyl-4-(piperidin-1-ylcarbonyl)pyrrolidin-2-yl]carbonyl]pyrrolidine-2-carbonitrile [Kondo 2007a]; (2S)-1-[[(2S,4S,5S)-5-methyl-4-(pyrrolidin-1-ylcarbonyl)pyrrolidin-2-yl]carbonyl]pyrrolidine-2-carbonitrile [Kondo 2007a]; (2S)-1-[[(2S,4S,5S)-5-methyl-4-(thiomorpholin-4-ylcarbonyl)pyrrolidin-2-yl]carbonyl]pyrrolidine-2-carbonitrile [Kondo 2007a]; (2S,3S,5S)-5-[[(2S)-2-cyanopyrrolidin-1-yl]carbonyl]-N,N,2-trimethylpyrrolidine-3-carboxamide [Kondo 2007a, Kondo 2008]; (2S,3S,5S)-5-[[(2S)-2-cyanopyrrolidin-1-yl]carbonyl]-N-ethyl-N,2-dimethylpyrrolidine-3-carboxamide [Kondo 2007a]; (3S,5S)-5-[[(2S)-2-cyanopyrrolidin-1-yl]carbonyl]-N,N-diethylpyrrolidine-3-carboxamide [Kondo 2007a]; (3S,5S)-5-[[(2S)-2-cyanopyrrolidin-1-yl]carbonyl]-N,N-dimethylpyrrolidine-3-carboxamide [Kondo 2007a]; (3S,5S)-5-[[(2S)-2-cyanopyrrolidin-1-yl]carbonyl]-N-ethyl-N-methylpyrrolidine-3-carboxamide [Kondo 2007a]; (3S,5S)-5-[[(2S)-2-cyanopyrrolidin-1-yl]carbonyl]-N-ethylpyrrolidine-3-carboxamide [Kondo 2007a]; (3S,5S)-5-[[(2S)-2-cyanopyrrolidin-1-yl]carbonyl]-N-methylpyrrolidine-3-carboxamide [Kondo 2007a]; (3S,5S)-5-[[(2S)-2-cyanopyrrolidin-1-yl]carbonyl]-N-propylpyrrolidine-3-carboxamide [Kondo 2007a]; (3S,5S)-5-[[(2S)-2-cyanopyrrolidin-1-yl]carbonyl]pyrrolidine-3-carboxamide [Kondo 2007a]; 2-[(3R,5S)-5-[[(2S)-2-cyanopyrrolidin-1-yl]carbonyl]pyrrolidin-3-yl]-N,N-dimethylacetamide [Kondo 2007a]; 3-[(3S,5S)-5-[[(2S)-2-cyanopyrrolidin-1-yl]carbonyl]pyrrolidin-3-yl]-N,N-dimethylpropanamide [Kondo 2007a]; [(3R,5S)-5-[[(2S)-2-cyanopyrrolidin-1-yl]carbonyl]pyrrolidin-3-yl]acetic acid [Kondo 2007a]; (2S)-1-([(2S,4S)-4-[(2E)-but-2-en-1-yl]pyrrolidin-2-yl]carbonyl)pyrrolidine-2-carbonitrile [Kondo 2007b]; (2S)-1-[(4R)-4-tricyclo[3.3.1.13,7]dec-2-yl-L-prolyl]pyrrolidine-2-carbonitrile [Kondo 2007b]
Inhibitors (-) in Homo sapiens: (2S)-1-[[(2S,4R)-4-(2,6-dimethylphenyl)pyrrolidin-2-yl]carbonyl]pyrrolidine-2-carbonitrile [Kondo 2007b]; (2S)-1-[[(2S,4R)-4-(2-ethyl-4-hydroxy-6-methylphenyl)pyrrolidin-2-yl]carbonyl]pyrrolidine-2-carbonitrile [Kondo 2007b]; (2S)-1-[[(2S,4R)-4-(2-hydroxyphenyl)pyrrolidin-2-yl]carbonyl]pyrrolidine-2-carbonitrile [Kondo 2007b]; (2S)-1-[[(2S,4R)-4-(3-hydroxy-2,4,6-trimethylphenyl)pyrrolidin-2-yl]carbonyl]pyrrolidine-2-carbonitrile [Kondo 2007b]; (2S)-1-[[(2S,4R)-4-(3-hydroxy-2,6-dimethylphenyl)pyrrolidin-2-yl]carbonyl]pyrrolidine-2-carbonitrile [Kondo 2007b]; (2S)-1-[[(2S,4R)-4-(3-hydroxy-2-methoxy-6-methylphenyl)pyrrolidin-2-yl]carbonyl]pyrrolidine-2-carbonitrile [Kondo 2007b]; (2S)-1-[[(2S,4R)-4-(3-hydroxyphenyl)pyrrolidin-2-yl]carbonyl]pyrrolidine-2-carbonitrile [Kondo 2007b]; (2S)-1-[[(2S,4R)-4-(4-hydroxy-2,6-dimethoxyphenyl)pyrrolidin-2-yl]carbonyl]pyrrolidine-2-carbonitrile [Kondo 2007b]; (2S)-1-[[(2S,4R)-4-(4-hydroxy-2,6-dimethylphenyl)pyrrolidin-2-yl]carbonyl]pyrrolidine-2-carbonitrile [Kondo 2007b]; (2S)-1-[[(2S,4R)-4-(4-hydroxy-2-methoxy-6-methylphenyl)pyrrolidin-2-yl]carbonyl]pyrrolidine-2-carbonitrile [Kondo 2007b]; (2S)-1-[[(2S,4R)-4-(4-hydroxyphenyl)pyrrolidin-2-yl]carbonyl]pyrrolidine-2-carbonitrile [Kondo 2007b]; (2S)-1-[[(2S,4R)-4-cyclohexylpyrrolidin-2-yl]carbonyl]pyrrolidine-2-carbonitrile [Kondo 2007b]; (2S)-1-[[(2S,4R)-4-phenylpyrrolidin-2-yl]carbonyl]pyrrolidine-2-carbonitrile [Kondo 2007b]; (2S)-1-[[(2S,4S)-4-isobutylpyrrolidin-2-yl]carbonyl]pyrrolidine-2-carbonitrile [Kondo 2007b]; (2S)-1-[[(2S,4S)-4-phenylpyrrolidin-2-yl]carbonyl]pyrrolidine-2-carbonitrile [Kondo 2007b]; 4beta-[4-(hydroxyphenyl)prolyl]prolinenitriles show a potent inhibitory activity with a long duration of action. Metabolic formation of the corresponding phenol glucuronates is found to contribute to their long duration of action [Kondo 2007b]; (3S,5S)-5-(1,3-thiazolidin-3-ylcarbonyl)pyrrolidin-3-yl 4-cyanobenzoate [Sakashita 2007]; (3S,5S)-5-(1,3-thiazolidin-3-ylcarbonyl)pyrrolidin-3-yl benzoate [Sakashita 2007]; (3S,5S)-N-(4-chlorophenyl)-5-(1,3-thiazolidin-3-ylcarbonyl)pyrrolidin-3-amine [Sakashita 2007]; (3S,5S)-N-(4-methoxyphenyl)-5-(1,3-thiazolidin-3-ylcarbonyl)pyrrolidin-3-amine [Sakashita 2007]; (3S,5S)-N-(4-nitrophenyl)-5-(1,3-thiazolidin-3-ylcarbonyl)pyrrolidin-3-amine [Sakashita 2007]; (3S,5S)-N-benzyl-5-(1,3-thiazolidin-3-ylcarbonyl)pyrrolidin-3-amine [Sakashita 2007]; (3S,5S)-N-phenyl-5-(1,3-thiazolidin-3-ylcarbonyl)pyrrolidin-3-amine [Sakashita 2007]
Inhibitors (-) in Homo sapiens: 1-(4-cyanophenyl)-3-[(3S,5S)-5-(1,3-thiazolidin-3-ylcarbonyl)pyrrolidin-3-yl]urea [Sakashita 2007]; 1-phenyl-3-[(3S,5S)-5-(1,3-thiazolidin-3-ylcarbonyl)pyrrolidin-3-yl]urea [Sakashita 2007]; 1-[(3S,5S)-5-(1,3-thiazolidin-3-ylcarbonyl)pyrrolidin-3-yl]-1,2,3,4-tetrahydroquinoline [Sakashita 2007]; 2-[(3S,5S)-5-(1,3-thiazolidin-3-ylcarbonyl)pyrrolidin-3-yl]isoindoline [Sakashita 2007]; 2-[(4-cyanobenzyl)[(3S,5S)-5-(1,3-thiazolidin-3-ylcarbonyl)pyrrolidin-3-yl]amino]acetamide [Sakashita 2007]; 3-[(2S)-pyrrolidin-2-ylcarbonyl]-1,3-thiazolidine [Sakashita 2007, Yoshida 2007]; 4,4'-([[(3S,5S)-5-(1,3-thiazolidin-3-ylcarbonyl)pyrrolidin-3-yl]imino]dimethanediyl)dibenzonitrile [Sakashita 2007]; 4-([(1-methylethyl)[(3S,5S)-5-(1,3-thiazolidin-3-ylcarbonyl)pyrrolidin-3-yl]amino]methyl)benzonitrile [Sakashita 2007]; 4-([butyl[(3S,5S)-5-(1,3-thiazolidin-3-ylcarbonyl)pyrrolidin-3-yl]amino]methyl)benzonitrile [Sakashita 2007]; 4-([methyl[(3S,5S)-5-(1,3-thiazolidin-3-ylcarbonyl)pyrrolidin-3-yl]amino]methyl)benzonitrile [Sakashita 2007]; 4-([[(3S,5S)-5-(1,3-thiazolidin-3-ylcarbonyl)pyrrolidin-3-yl]amino]methyl)benzonitrile [Sakashita 2007]; 4-cyano-N-(4-cyanobenzyl)-N-[(3S,5S)-5-(1,3-thiazolidin-3-ylcarbonyl)pyrrolidin-3-yl]benzamide [Sakashita 2007]; 4-cyano-N-[(3S,5S)-5-(1,3-thiazolidin-3-ylcarbonyl)pyrrolidin-3-yl]benzamide [Sakashita 2007]; 4-cyano-N-[(3S,5S)-5-(1,3-thiazolidin-3-ylcarbonyl)pyrrolidin-3-yl]benzenesulfonamide [Sakashita 2007]; 4-[[(3S,5S)-5-(1,3-thiazolidin-3-ylcarbonyl)pyrrolidin-3-yl]amino]benzonitrile [Sakashita 2007]; 5-bromo-2-[(3S,5S)-5-(1,3-thiazolidin-3-ylcarbonyl)pyrrolidin-3-yl]isoindoline [Sakashita 2007]; 5-chloro-2-[(3S,5S)-5-(1,3-thiazolidin-3-ylcarbonyl)pyrrolidin-3-yl]isoindoline [Sakashita 2007]; 5-fluoro-2-[(3S,5S)-5-(1,3-thiazolidin-3-ylcarbonyl)pyrrolidin-3-yl]isoindoline [Sakashita 2007]; 5-methoxy-2-[(3S,5S)-5-(1,3-thiazolidin-3-ylcarbonyl)pyrrolidin-3-yl]isoindoline [Sakashita 2007]; 5-nitro-2-[(3S,5S)-5-(1,3-thiazolidin-3-ylcarbonyl)pyrrolidin-3-yl]isoindoline [Sakashita 2007]; 6-[[(3S,5S)-5-(1,3-thiazolidin-3-ylcarbonyl)pyrrolidin-3-yl]amino]nicotinonitrile [Sakashita 2007]; ethyl N-(4-cyanobenzyl)-N-[(3S,5S)-5-(1,3-thiazolidin-3-ylcarbonyl)pyrrolidin-3-yl]glycinate [Sakashita 2007]; N-(4-cyanobenzyl)-N-[(3S,5S)-5-(1,3-thiazolidin-3-ylcarbonyl)pyrrolidin-3-yl]-b-alanine [Sakashita 2007]; N-[(3S,5S)-5-(1,3-thiazolidin-3-ylcarbonyl)pyrrolidin-3-yl]benzamide [Sakashita 2007]; N-[(3S,5S)-5-(1,3-thiazolidin-3-ylcarbonyl)pyrrolidin-3-yl]benzenesulfonamide [Sakashita 2007]
Inhibitors (-) in Homo sapiens: [(4-cyanobenzyl)[(3S,5S)-5-(1,3-thiazolidin-3-ylcarbonyl)pyrrolidin-3-yl]amino]acetic acid [Sakashita 2007]; (2R,3R,5S)-5-[[(2S)-2-cyanopyrrolidin-1-yl]carbonyl]-N,N,2-trimethylpyrrolidine-3-carboxamide [Kondo 2008]; (2R,3S,5S)-5-[[(2S)-2-cyanopyrrolidin-1-yl]carbonyl]-N,N,2-trimethylpyrrolidine-3-carboxamide [Kondo 2008]; (2S,3R,5S)-5-[[(2S)-2-cyanopyrrolidin-1-yl]carbonyl]-N,N,2-trimethylpyrrolidine-3-carboxamide [Kondo 2008]; (2S,3S,5S)-5-[[(2S)-2-cyanopyrrolidin-1-yl]carbonyl]-2-ethyl-N,N-dimethylpyrrolidine-3-carboxamide [Kondo 2008]; (2S,4S,5S)-N-(cyanomethyl)-4-(1,3-dihydro-2H-isoindol-2-ylcarbonyl)-N-ethyl-5-methylpyrrolidine-2-carboxamide [Kondo 2008]; (2S,4S,5S)-N-(cyanomethyl)-4-isobutyryl-5-methyl-N-prop-2-yn-1-ylpyrrolidine-2-carboxamide [Kondo 2008]; (2S,4S,5S)-N-(cyanomethyl)-4-isobutyryl-5-methyl-N-propylpyrrolidine-2-carboxamide [Kondo 2008]; (2S,4S,5S)-N-(cyanomethyl)-4-isobutyryl-5-methylpyrrolidine-2-carboxamide [Kondo 2008]; (2S,4S,5S)-N-(cyanomethyl)-4-isobutyryl-N,5-dimethylpyrrolidine-2-carboxamide [Kondo 2008]; (2S,4S,5S)-N-(cyanomethyl)-N-cyclopropyl-4-isobutyryl-5-methylpyrrolidine-2-carboxamide [Kondo 2008]; (2S,4S,5S)-N-(cyanomethyl)-N-ethyl-4-isobutyryl-5-methylpyrrolidine-2-carboxamide [Kondo 2008]; (2S,4S,5S)-N-(cyanomethyl)-N-ethyl-5-methyl-4-(morpholin-4-ylcarbonyl)pyrrolidine-2-carboxamide [Kondo 2008]; (2S,4S,5S)-N-(cyanomethyl)-N-ethyl-5-methyl-4-(piperidin-1-ylcarbonyl)pyrrolidine-2-carboxamide [Kondo 2008]; (2S,4S,5S)-N-(cyanomethyl)-N-ethyl-5-methyl-4-(pyrrolidin-1-ylcarbonyl)pyrrolidine-2-carboxamide [Kondo 2008]; (2S,4S,5S)-N-allyl-N-(cyanomethyl)-4-isobutyryl-5-methylpyrrolidine-2-carboxamide [Kondo 2008]; (2S,4S,5S)-N4-benzyl-N2-(cyanomethyl)-N2-ethyl-5-methylpyrrolidine-2,4-dicarboxamide [Kondo 2008]; 2-[(2S,3R,5S)-5-[[(2S)-2-cyanopyrrolidin-1-yl]carbonyl]-2-methylpyrrolidin-3-yl]-N,N-dimethylacetamide [Kondo 2008]; (2S,4S)-1-(N-1-adamantylglycyl)-4-fluoropyrrolidine-2-carbonitrile [Fukushima 2008a]; (2S,4S)-1-(N-2-adamantylglycyl)-4-fluoropyrrolidine-2-carbonitrile [Fukushima 2008a]; (2S,4S)-1-(N-cyclobutylglycyl)-4-fluoropyrrolidine-2-carbonitrile [Fukushima 2008a]; (2S,4S)-1-(N-cyclooctylglycyl)-4-fluoropyrrolidine-2-carbonitrile [Fukushima 2008a]; (2S,4S)-1-(N-cyclopentylglycyl)-4-fluoropyrrolidine-2-carbonitrile [Fukushima 2008a]; (2S,4S)-1-(N-cyclopropylglycyl)-4-fluoropyrrolidine-2-carbonitrile [Fukushima 2008a]; (2S,4S)-1-(N-[2-[(5-chloropyridin-2-yl)amino]ethyl]-glycyl)-4-fluoropyrrolidine-2-carbonitrile [Fukushima 2008a]
Inhibitors (-) in Homo sapiens: (2S,4S)-1-[N-(tert-butyl)glycyl]-4-fluoropyrrolidine-2-carbonitrile [Fukushima 2008a]; (2S,4S)-1-[N-[(2E)-1,1-dimethyl-3-phenylprop-2-en-1-yl]glycyl]-4-fluoropyrrolidine-2-carbonitrile [Fukushima 2008a]; (2S,4S)-1-[N-[1-(1-benzofuran-2-yl)-1-methylethyl]glycyl]-4-fluoropyrrolidine-2-carbonitrile [Fukushima 2008a]; (2S,4S)-1-[N-[2-(3,4-dimethoxyphenyl)ethyl]glycyl]-4-fluoropyrrolidine-2-carbonitrile [Fukushima 2008a]; (2S,4S)-1-[N-[2-(diethylamino)-1,1-dimethylethyl]glycyl]-4-fluoropyrrolidine-2-carbonitrile [Fukushima 2008a]; (2S,4S)-4-fluoro-1-(N-isopropylglycyl)pyrrolidine-2-carbonitrile [Fukushima 2008a]; (2S,4S)-4-fluoro-1-(N-[2-[(4-cyanobenzyl)amino]-1,1-dimethylethyl]glycyl)pyrrolidine-2-carbonitrile [Fukushima 2008a]; (2S,4S)-4-fluoro-1-(N-[2-[(5-cyanopyridin-2-yl)-amino]ethyl]glycyl)pyrrolidine-2-carbonitrile [Fukushima 2008a]; (2S,4S)-4-fluoro-1-[N-(1-methyl-1-pyridin-2-ylethyl)glycyl]pyrrolidine-2-carbonitrile [Fukushima 2008a]; (2S,4S)-4-fluoro-1-[N-(2-hydroxy-1,1-dimethylethyl)glycyl]pyrrolidine-2-carbonitrile [Fukushima 2008a]; (2S,4S)-4-fluoro-1-[N-(2-methoxy-1,1-dimethylethyl)glycyl]pyrrolidine-2-carbonitrile [Fukushima 2008a]; (2S,4S)-4-fluoro-1-[N-(3-hydroxy-1-adamantyl)-glycyl]pyrrolidine-2-carbonitrile [Fukushima 2008a]; (2S,4S)-4-fluoro-1-[N-(3-isopropoxypropyl)glycyl]pyrrolidine-2-carbonitrile [Fukushima 2008a]; (2S,4S)-4-fluoro-1-[N-(3-methoxy-1-adamantyl)-glycyl]pyrrolidine-2-carbonitrile [Fukushima 2008a]; (2S,4S)-4-fluoro-1-[N-(5-hydroxy-2-adamantyl)-glycyl]pyrrolidine-2-carbonitrile [Fukushima 2008a]; (2S,4S)-4-fluoro-1-[N-[1-(2-furyl)-1-methylethyl]-glycyl]pyrrolidine-2-carbonitrile [Fukushima 2008a]; (2S,4S)-4-fluoro-1-[N-[1-(hydroxymethyl)cyclopentyl]glycyl]pyrrolidine-2-carbonitrile [Fukushima 2008a]; (2S,4S)-4-fluoro-1-[N-[1-methyl-1-(2-thienyl)-ethyl]glycyl]pyrrolidine-2-carbonitrile [Fukushima 2008a]; (2S,4S)-4-fluoro-1-[N-[2-(pyridin-2-ylamino)ethyl]-glycyl]pyrrolidine-2-carbonitrile [Fukushima 2008a]; 2,2-bis(4-chlorophenyl)-N-[2-([2-[(2S,4S)-2-cyano-4-fluoropyrrolidin-1-yl]-2-oxoethyl]amino)-2-methylpropyl]acetamide [Fukushima 2008a]; 6-[[2-([2-[(2S,4S)-2-cyano-4-fluoropyrrolidin-1-yl]-2-oxoethyl]amino)ethyl]amino]nicotinamide [Fukushima 2008a]; N-[2-([2-[(2S,4S)-2-cyano-4-fluoropyrrolidin-1-yl]-2-oxoethyl]amino)-2-methylpropyl]-1-methylcyclohexanecarboxamide [Fukushima 2008a]; N-[2-([2-[(2S,4S)-2-cyano-4-fluoropyrrolidin-1-yl]-2-oxoethyl]amino)-2-methylpropyl]-2,2-dimethylpropanamide [Fukushima 2008a]
Inhibitors (-) in Homo sapiens: N-[2-[[2-[(2S,4S)-2-cyano-4-fluoropyrrolidin-1-yl]-2-oxoethyl]amino]-2-methylpropyl]-1H-1,2,3-benzotriazole-5-carboxamide [Fukushima 2008a]; N-[2-[[2-[(2S,4S)-2-cyano-4-fluoropyrrolidin-1-yl]-2-oxoethyl]amino]-2-methylpropyl]-1H-benzimidazole-5-carboxamide [Fukushima 2008a]; N-[2-[[2-[(2S,4S)-2-cyano-4-fluoropyrrolidin-1-yl]-2-oxoethyl]amino]-2-methylpropyl]-2,3-dihydro-1-benzofuran-5-carboxamide [Fukushima 2008a]; N-[2-[[2-[(2S,4S)-2-cyano-4-fluoropyrrolidin-1-yl]-2-oxoethyl]amino]-2-methylpropyl]-N-(4-cyanobenzyl)benzamide [Fukushima 2008a]; N-[2-[[2-[(2S,4S)-2-cyano-4-fluoropyrrolidin-1-yl]-2-oxoethyl]amino]-2-methylpropyl]-N-isobutylbenzamide [Fukushima 2008a]; N-[2-[[2-[(2S,4S)-2-cyano-4-fluoropyrrolidin-1-yl]-2-oxoethyl]amino]-2-methylpropyl]-N-methylbenzenesulfonamide [Fukushima 2008a]; N-[2-[[2-[(2S,4S)-2-cyano-4-fluoropyrrolidin-1-yl]-2-oxoethyl]amino]-2-methylpropyl]benzamide [Fukushima 2008a]; N-[2-[[2-[(2S,4S)-2-cyano-4-fluoropyrrolidin-1-yl]-2-oxoethyl]amino]-2-methylpropyl]benzenesulfonamide [Fukushima 2008a]; N-[2-[[2-[(2S,4S)-2-cyano-4-fluoropyrrolidin-1-yl]-2-oxoethyl]amino]-2-methylpropyl]pyridine-2-carboxamide [Fukushima 2008a]; N-[2-[[2-[(2S,4S)-2-cyano-4-fluoropyrrolidin-1-yl]-2-oxoethyl]amino]-2-methylpropyl]thiophene-2-carboxamide [Fukushima 2008a]; (2S)-2-(1-adamantyl)-2-amino-N-(1-cyanoethyl)acetamide [Magnin 2006]; (2S)-2-(1-adamantyl)-2-amino-N-(cyanomethyl)-N-cyclopropylacetamide [Magnin 2006]; (2S)-2-(1-adamantyl)-2-amino-N-(cyanomethyl)-N-ethylacetamide [Magnin 2006]; (2S)-2-(1-adamantyl)-2-amino-N-(cyanomethyl)-N-methylacetamide [Magnin 2006]; (2S)-2-(1-adamantyl)-2-amino-N-(cyanomethyl)-N-propylacetamide [Magnin 2006]; (2S)-2-(1-adamantyl)-N-allyl-2-amino-N-(cyanomethyl)acetamide [Magnin 2006]; (2S)-2-amino-N-(1-cyanoethyl)-3,3-dimethylbutanamide [Magnin 2006]; (2S)-2-amino-N-(1-cyanoethyl)-N,3,3-trimethylbutanamide [Magnin 2006]; (2S)-2-amino-N-(cyanomethyl)-2-(3,5-dihydroxy-1-adamantyl)-N-methylacetamide [Magnin 2006]; (2S)-2-amino-N-(cyanomethyl)-2-(3-hydroxy-1-adamantyl)-N-methylacetamide [Magnin 2006]; (2S)-2-amino-N-(cyanomethyl)-N,3,3-trimethylbutanamide [Magnin 2006]; (2S)-2-amino-N-(cyanomethyl)-N,3-dimethylbutanamide [Magnin 2006]; (2S)-2-amino-N-(cyanomethyl)-N-cyclobutyl-3,3-dimethylbutanamide [Magnin 2006]; (2S)-2-amino-N-(cyanomethyl)-N-cyclopropyl-3,3-dimethylbutanamide [Magnin 2006]; (2S)-2-amino-N-(cyanomethyl)-N-ethyl-2-(3-hydroxy-1-adamantyl)acetamide [Magnin 2006]; (2S)-2-amino-N-(cyanomethyl)-N-ethyl-3,3-dimethylbutanamide [Magnin 2006]

References:
[Brandt 2006] Brandt, I.; Lambeir, A.M.; Ketelslegers, J.M.; Vanderheyden, M.; Scharpe, S.; De Meester, I. Dipeptidyl-peptidase IV converts intact B-type natriuretic peptide into its des-SerPro form (2006), Clin. Chem., 52, 82-87.
[Kim 2005] Kim, K.R.; Rhee, S.D.; Kim, H.Y.; Jung, W.H.; Yang, S.D.; Kim, S.S.; Ahn, J.H.; Cheon, H.G. KR-62436, 6-{2-[2-(5-cyano-4,5-dihydropyrazol-1-yl)-2-oxoethylamino]ethylamino}nicotinonitrile, is a novel dipeptidyl peptidase-IV (DPP-IV) inhibitor with anti-hyperglycemic activity (2005), Eur. J. Pharmacol., 518, 63-70.
[Balzarini 2004] Balzarini, J.; Andersson, E.; Schols, D.; Proost, P.; Van Damme, J.; Svennerholm, B.; Horal, P.; Vahlne, A. Obligatory involvement of CD26/dipeptidyl peptidase IV in the activation of the antiretroviral tripeptide glycylprolylglycinamide (GPG-NH(2)) (2004), Int. J. Biochem. Cell Biol., 36, 1848-1859.
[Pei 2006] Pei, Z.; Li, X.; Longenecker, K.; von Geldern, T.W.; Wiedeman, P.E.; Lubben, T.H.; Zinker, B.A.; Stewart, K.; Ballaron, S.J.; Stashko, M.A.; Mika, A.K.; Beno, D.W.; Long, M.; Wells, H.; Kempf-Grote, A.J.; Madar, D.J.; McDermott, T.S.; Bhagavatula, L.; Fickes, M.G.; Pireh, D.; Solomon, L.R.; Lake, M.R.; Edalji, R.; Fry, E.H.; Sham, H.L.; Trevillyan, J.M. Discovery, structure-activity relationship, and pharmacological evaluation of (5-substituted-pyrrolidinyl-2-carbonyl)-2-cyanopyrrolidines as potent dipeptidyl peptidase IV inhibitors (2006), J. Med. Chem., 49, 3520-3535.
[Oefner 2007] Oefner, C.; Pierau, S.; Schulz, H.; Dale, G.E. Structural studies of a bifunctional inhibitor of neprilysin and DPP-IV (2007), Acta Crystallogr. Sect. D, 63, 975-981.
[Reinhold 2007] Reinhold, D.; Biton, A.; Goihl, A.; Pieper, S.; Lendeckel, U.; Faust, J.; Neubert, K.; Bank, U.; Taeger, M.; Ansorge, S.; Brocke, S. Dual inhibition of dipeptidyl peptidase IV and aminopeptidase N suppresses inflammatory immune responses (2007), Ann. N. Y. Acad. Sci., 1110, 402-409.
[Miller 2006] Miller, S.; St Onge, E.L. Sitagliptin: a dipeptidyl peptidase IV inhibitor for the treatment of type 2 diabetes (2006), Ann. Pharmacother., 40, 1336-1343.
[Campbell 2007a] Campbell, R.K. Rationale for dipeptidyl peptidase 4 inhibitors: a new class of oral agents for the treatment of type 2 diabetes mellitus (2007), Ann. Pharmacother., 41, 51-60.
[Ahren 2007a] Ahren, B. DPP-4 inhibitors (2007), Best Pract. Res. Clin. Endocrinol. Metab., 21, 517-533.
[Kondo 2007a] Kondo, T.; Nekado, T.; Sugimoto, I.; Ochi, K.; Takai, S.; Kinoshita, A.; Tajima, Y.; Yamamoto, S.; Kawabata, K.; Nakai, H.; Toda, M. Design and synthesis of new potent dipeptidyl peptidase IV inhibitors with enhanced ex vivo duration (2007), Bioorg. Med. Chem., 15, 2631-2650.
[Kondo 2007b] Kondo, T.; Sugimoto, I.; Nekado, T.; Ochi, K.; Ohtani, T.; Tajima, Y.; Yamamoto, S.; Kawabata, K.; Nakai, H.; Toda, M. Design and synthesis of long-acting inhibitors of dipeptidyl peptidase IV (2007), Bioorg. Med. Chem., 15, 2715-2735.
[Sakashita 2007] Sakashita, H.; Akahoshi, F.; Yoshida, T.; Kitajima, H.; Hayashi, Y.; Ishii, S.; Takashina, Y.; Tsutsumiuchi, R.; Ono, S. Lead optimization of [(S)-gamma-(arylamino)prolyl]thiazolidine focused on gamma-substituent: Indoline compounds as potent DPP-IV inhibitors (2007), Bioorg. Med. Chem., 15, 641-655.
[Kondo 2008] Kondo, T.; Nekado, T.; Sugimoto, I.; Ochi, K.; Takai, S.; Kinoshita, A.; Hatayama, A.; Yamamoto, S.; Kawabata, K.; Nakai, H.; Toda, M. Discovery of long-acting N-(cyanomethyl)-N-alkyl-L-prolinamide inhibitors of dipeptidyl peptidase IV (2008), Bioorg. Med. Chem., 16, 190-208.
[Fukushima 2008a] Fukushima, H.; Hiratate, A.; Takahashi, M.; Mikami, A.; Saito-Hori, M.; Munetomo, E.; Kitano, K.; Chonan, S.; Saito, H.; Suzuki, A.; Takaoka, Y.; Yamamoto, K. Synthesis and structure-activity relationships of potent 4-fluoro-2-cyanopyrrolidine dipeptidyl peptidase IV inhibitors (2008), Bioorg. Med. Chem., 16, 4093-4106.
[Magnin 2006] Magnin, D.R.; Taunk, P.C.; Robertson, J.G.; Wang, A.; Marcinkeviciene, J.; Kirby, M.S.; Hamann, L.G. Seco-prolinenitrile inhibitors of dipeptidyl peptidase IV define minimal pharmacophore requirements at P1 (2006), Bioorg. Med. Chem. Lett., 16, 1731-1734.
[Yoshida 2007] Yoshida, T.; Sakashita, H.; Akahoshi, F.; Hayashi, Y. [(S)-gamma-(4-Aryl-1-piperazinyl)-l-prolyl]thiazolidines as a novel series of highly potent and long-lasting DPP-IV inhibitors (2007), Bioorg. Med. Chem. Lett., 17, 2618-2621.
[Gao 2007] Gao, Y.D.; Feng, D.; Sheridan, R.P.; Scapin, G.; Patel, S.B.; Wu, J.K.; Zhang, X.; Sinha-Roy, R.; Thornberry, N.A.; Weber, A.E.; Biftu, T. Modeling assisted rational design of novel, potent, and selective pyrrolopyrimidine DPP-4 inhibitors (2007), Bioorg. Med. Chem. Lett., 17, 3877-3879.
[McIntyre 2007] McIntyre, H.F.; Grant, P. Dipeptidyl peptidase-IV inhibitors: fixing type 2 diabetes? (2007), Br. J. Hosp. Med. (Lond. ), 68, 599-602.
[Ahren 2007b] Ahren, B. GLP-1-based therapy of type 2 diabetes: GLP-1 mimetics and DPP-IV inhibitors (2007), Curr. Diab. Rep., 7, 340-347.
[Herman 2006a] Herman, G.A.; Bergman, A.; Yi, B.; Kipnes, M.; Kipnes, M. Tolerability and pharmacokinetics of metformin and the dipeptidyl peptidase-4 inhibitor sitagliptin when co-administered in patients with type 2 diabetes (2006), Curr. Med. Res. Opin., 22, 1939-1947.
[He 2007b] He, Y.L.; Sabo, R.; Riviere, G.J.; Sunkara, G.; Leon, S.; Ligueros-Saylan, M.; Rosenberg, M.; Dole, W.P.; Howard, D. Effect of the novel oral dipeptidyl peptidase IV inhibitor vildagliptin on the pharmacokinetics and pharmacodynamics of warfarin in healthy subjects (2007), Curr. Med. Res. Opin., 23, 1131-1138.
[Rosenstock 2007] Rosenstock, J.; Zinman, B. Dipeptidyl peptidase-4 inhibitors and the management of type 2 diabetes mellitus (2007), Curr. Opin. Endocrinol. Diabetes Obes., 14, 98-107.
[Mest 2006] Mest, H.J. Dipeptidyl peptidase-IV inhibitors can restore glucose homeostasis in type 2 diabetics via incretin enhancement (2006), Curr. Opin. Investig. Drugs, 7, 338-343.
[Sebokova 2007] Sebokova, E.; Christ, A.D.; Boehringer, M.; Mizrahi, J. Dipeptidyl peptidase IV inhibitors: the next generation of new promising therapies for the management of type 2 diabetes (2007), Curr. Top. Med. Chem., 7, 547-555.
[Peters 2007] Peters, J.U. 11 Years of cyanopyrrolidines as DPP-IV inhibitors (2007), Curr. Top. Med. Chem., 7, 579-595.
[Vella 2007] Vella, A.; Bock, G.; Giesler, P.D.; Burton, D.B.; Serra, D.B.; Saylan, M.L.; Dunning, B.E.; Foley, J.E.; Rizza, R.A.; Camilleri, M. Effects of dipeptidyl peptidase-4 inhibition on gastrointestinal function, meal appearance, and glucose metabolism in type 2 diabetes (2007), Diabetes, 56, 1475-1480.
[Charbonnel 2006] Charbonnel, B.; Karasik, A.; Liu, J.; Wu, M.; Meininger, G.; Meininger, G. Efficacy and safety of the dipeptidyl peptidase-4 inhibitor sitagliptin added to ongoing metformin therapy in patients with type 2 diabetes inadequately controlled with metformin alone (2006), Diabetes Care, 29, 2638-2643.
[McKennon 2007] McKennon, S.A.; Campbell, R.K. The physiology of incretin hormones and the basis for DPP-4 inhibitors (2007), Diabetes Educ., 33, 55-66.
[Gallwitz 2007a] Gallwitz, B. Sitagliptin: Profile of a novel DPP-4 inhibitor for the treatment of type 2 diabetes (2007), Drugs Today, 43, 13-25.
[Gallwitz 2007b] Gallwitz, B. Sitagliptin: profile of a novel DPP-4 inhibitor for the treatment of type 2 diabetes (update) (2007), Drugs Today, 43, 801-814.
[McIntosh 2008] McIntosh, C.H. Dipeptidyl peptidase IV inhibitors and diabetes therapy (2008), Front. Biosci., 13, 1753-1773.
[Barnett 2006] Barnett, A. DPP-4 inhibitors and their potential role in the management of type 2 diabetes (2006), Int. J. Clin. Pract., 60, 1454-1470.
[Hinnen 2006] Hinnen, D.; Nielsen, L.L.; Waninger, A.; Kushner, P. Incretin mimetics and DPP-IV inhibitors: new paradigms for the treatment of type 2 diabetes (2006), J. Am. Board. Fam. Med., 19, 612-620.
[Boyle 2007] Boyle, P.J.; Freeman, J.S. Application of incretin mimetics and dipeptidyl peptidase IV inhibitors in managing type 2 diabetes mellitus (2007), J. Am. Osteopath. Assoc., 107 Suppl, S10-S16.
[Herman 2006b] Herman, G.A.; Bergman, A.; Stevens, C.; Kotey, P.; Yi, B.; Zhao, P.; Dietrich, B.; Golor, G.; Schrodter, A.; Keymeulen, B.; Lasseter, K.C.; Kipnes, M.S.; Snyder, K.; Hilliard, D.; Tanen, M.; Cilissen, C.; De Smet, M.; de Lepeleire, I.; Van Dyck, K.; Wang, A.Q.; Zeng, W.; Davies, M.J.; Tanaka, W.; Holst, J.J. Effect of single oral doses of sitagliptin, a dipeptidyl peptidase-4 inhibitor, on incretin and plasma glucose levels after an oral glucose tolerance test in patients with type 2 diabetes (2006), J. Clin. Endocrinol. Metab., 91, 4612-4619.
[Sunkara 2007] Sunkara, G.; Sabo, R.; Wang, Y.; He, Y.L.; Campestrini, J.; Rosenberg, M.; Howard, D.; Dole, W.P. Dose proportionality and the effect of food on vildagliptin, a novel dipeptidyl peptidase IV inhibitor, in healthy volunteers (2007), J. Clin. Pharmacol., 47, 1152-1158.
[Krishna 2007] Krishna, R.; Bergman, A.; Larson, P.; Cote, J.; Lasseter, K.; Dilzer, S.; Wang, A.; Zeng, W.; Chen, L.; Wagner, J.; Herman, G. Effect of a single cyclosporine dose on the single-dose pharmacokinetics of sitagliptin (MK-0431), a dipeptidyl peptidase-4 inhibitor, in healthy male subjects (2007), J. Clin. Pharmacol., 47, 165-174.
[He 2007d] He, Y.L.; Sabo, R.; Sunkara, G.; Bizot, M.N.; Riviere, G.J.; Leon, S.; Ligueros-Saylan, M.; Dole, W.P.; Howard, D. Evaluation of pharmacokinetic interactions between vildagliptin and digoxin in healthy volunteers (2007), J. Clin. Pharmacol., 47, 998-1004.
[He 2008] He, Y.L.; Ligueros-Saylan, M.; Sunkara, G.; Sabo, R.; Zhao, C.; Wang, Y.; Campestrini, J.; Pommier, F.; Dole, K.; Marion, A.; Dole, W.P.; Howard, D. Vildagliptin, a novel dipeptidyl peptidase IV inhibitor, has no pharmacokinetic interactions with the antihypertensive agents amlodipine, valsartan, and ramipril in healthy subjects (2008), J. Clin. Pharmacol., 48, 85-95.
[Yamazaki 2006] Yamazaki, K.; Yasuda, N.; Inoue, T.; Nagakura, T.; Kira, K.; Shinoda, M.; Saeki, T.; Tanaka, I. 7-But-2-ynyl-9-(6-methoxy-pyridin-3-yl)-6-piperazin-1-yl-7,9-dihydro-purin-8-one is a novel competitive and selective inhibitor of dipeptidyl peptidase IV with an antihyperglycemic activity (2006), J. Pharmacol. Exp. Ther., 319, 1253-1257.
[Triplitt 2006] Triplitt, C.; Wright, A.; Chiquette, E. Incretin mimetics and dipeptidyl peptidase-IV inhibitors: potential new therapies for type 2 diabetes mellitus (2006), Pharmacotherapy, 26, 360-374.
[Langley 2007] Langley, A.K.; Suffoletta, T.J.; Jennings, H.R. Dipeptidyl peptidase IV inhibitors and the incretin system in type 2 diabetes mellitus (2007), Pharmacotherapy, 27, 1163-1180.
[Matsuyama-Yokono 2008] Matsuyama-Yokono, A.; Tahara, A.; Nakano, R.; Someya, Y.; Nagase, I.; Hayakawa, M.; Shibasaki, M. ASP8497 is a novel selective and competitive dipeptidyl peptidase-IV inhibitor with antihyperglycemic activity (2008), Biochem. Pharmacol., 76, 98-107.
[Pei 2008] Pei, Z. From the bench to the bedside: dipeptidyl peptidase IV inhibitors, a new class of oral antihyperglycemic agents (2008), Curr. Opin. Drug Discov. Devel., 11, 512-532.
[Ahren 2008a] Ahren, B. Emerging dipeptidyl peptidase-4 inhibitors for the treatment of diabetes (2008), Expert. Opin. Emerg. Drugs, 13, 593-607.
[Gallwitz 2008] Gallwitz, B. Saxagliptin, a dipeptidyl peptidase IV inhibitor for the treatment of type 2 diabetes (2008), IDrugs, 11, 906-917.
[Thomas 2008] Thomas, L.; Eckhardt, M.; Langkopf, E.; Tadayyon, M.; Himmelsbach, F.; Mark, M. (R)-8-(3-amino-piperidin-1-yl)-7-but-2-ynyl-3-methyl-1-(4-methyl-quinazolin-2-ylmethyl)-3,7-dihydro-purine-2,6-dione (BI 1356), a novel xanthine-based dipeptidyl peptidase 4 inhibitor, has a superior potency and longer duration of action compared with oth (2008), J. Pharmacol. Exp. Ther., 325, 175-182.
[Nordhoff 2009b] Nordhoff, S.; Lopez-Canet, M.; Hoffmann-Enger, B.; Bulat, S.; Cerezo-Galvez, S.; Hill, O.; Rosenbaum, C.; Rummey, C.; Thiemann, M.; Matassa, V.G.; Edwards, P.J.; Feurer, A. From lead to preclinical candidate: optimization of beta-homophenylalanine based inhibitors of dipeptidyl peptidase IV (2009), Bioorg. Med. Chem. Lett., 19, 4818-4823.
[Boehringer 2010] Boehringer, M.; Fischer, H.; Hennig, M.; Hunziker, D.; Huwyler, J.; Kuhn, B.; Loeffler, B.M.; Luebbers, T.; Mattei, P.; Narquizian, R.; Sebokova, E.; Sprecher, U.; Wessel, H.P. Aryl- and heteroaryl-substituted aminobenzo[a]quinolizines as dipeptidyl peptidase IV inhibitors (2010), Bioorg. Med. Chem. Lett., 20, 1106-1108.
[Yu 2010] Yu, D.M.; Yao, T.W.; Chowdhury, S.; Nadvi, N.A.; Osborne, B.; Church, W.B.; McCaughan, G.W.; Gorrell, M.D. The dipeptidyl peptidase IV family in cancer and cell biology (2010), FEBS J., 277, 1126-1144.